MNXR114784: (1R,10aS)-1,4,10,10a-tetrahydrophenazine-1,6-dicarboxylate:oxygen oxidoreductase

Reaction: (1R,10aS)-1,4,10,10a-tetrahydrophenazine-1,6-dicarboxylate (MNXM162445) + O2 (MNXM735438) = (5aS)-5,5a-dihydrophenazine-1,6-dicarboxylate (MNXM162447) + H2O2 (MNXM732620)
Mass and charge balanced.
Compounds:
- (1R,10aS)-1,4,10,10a-tetrahydrophenazine-1,6-dicarboxylate (MNXM162445; chebi:131973), C14H10N2O4, charge -2, SMILES O=C([O-])C1=CC=CC2=C1N=C1CC=C[C@@H](C(=O)[O-])[C@@H]1N2
- O2 (MNXM735438; chebi:15379), O2, charge 0, SMILES O=O
- (5aS)-5,5a-dihydrophenazine-1,6-dicarboxylate (MNXM162447; chebi:131978), C14H8N2O4, charge -2, SMILES O=C([O-])C1=CC=CC2=NC3=C(C(=O)[O-])C=CC=C3N[C@@H]12
- H2O2 (MNXM732620; chebi:16240), H2O2, charge 0, SMILES [H]OO[H]
EC numbers: 1.10.3.16 (dihydrophenazinedicarboxylate synthase)

The same reaction in each source database:
- KEGG R11490 ((1R,10aS)-1,4,10,10a-tetrahydrophenazine-1,6-dicarboxylate:oxygen oxidoreductase): (1R,10aS)-1,4,10,10a-Tetrahydrophenazine-1,6-dicarboxylate + Oxygen <=> (5aS)-5,5a-Dihydrophenazine-1,6-dicarboxylate + Hydrogen peroxide
- MetaCyc RXN-17685: (1R,10aS)-1,4,10,10a-tetrahydrophenazine-1,6-dicarboxylate + dioxygen => (5aS)-5,5a-dihydrophenazine-1,6-dicarboxylate + hydrogen peroxide
- Rhea 49892: (1R,10aS)-1,4,10,10a-tetrahydrophenazine-1,6-dicarboxylate + O2 = (5aS)-5,5a-dihydrophenazine-1,6-dicarboxylate + H2O2
- ModelSEED rxn46104: O2 + (1R,10aS)-1,4,10,10a-tetrahydrophenazine-1,6-dicarboxylate = H2O2 + (5aS)-5,5a-dihydrophenazine-1,6-dicarboxylate
